# GPCR
Organism: Homo sapiens
Source: ICELLNET v2

Ligand -> receptor pairs (+ joins subunits):
APLN -> APLNR (PMID 10617103)
APELA -> APLNR (PMID 24316148, 28137936)
AVP -> AVPR1A (PMID 10858434)
OXT -> AVPR1A (PMID 30737392)
AVP -> AVPR1B (PMID 10858434)
OXT -> AVPR1B (PMID 30737392)
OXT -> AVPR2 (PMID 30737392)
AVP -> AVPR2 (PMID 32360346)

Ligand-side genes: APELA (Apelin receptor early endogenous ligand); APLN (Apelin); AVP (Vasopressin-neurophysin 2-copeptin); OXT (Oxytocin-neurophysin 1 proprotein)
Receptor genes: APLNR (Apelin receptor); AVPR1A (Vasopressin V1a receptor); AVPR1B (Vasopressin V1b receptor); AVPR2 (Vasopressin V2 receptor)